EHMT1 (euchromatic histone lysine methyltransferase 1)
Homo sapiens, CollecTRI2

Regulator class: candidate transcription cofactor
Content: signed links from curated resources and from text mining of abstracts (ExTRI2); counts in brackets are statements of an increase or a decrease

Activated targets (7):
- ALDH1A1 (aldehyde dehydrogenase 1 family member A1): ExTRI2 (2 up, 0 down); PMID 34897678
- BTF3P11 (basic transcription factor 3 pseudogene 11): ExTRI2; PMID 18676248
- CA9 (carbonic anhydrase 9): ExTRI2; PMID 26305601
- IAPP (islet amyloid polypeptide): ExTRI2; PMID 9437230
- LDLR (low density lipoprotein receptor): ExTRI2; PMID 38144512
- RELB (RELB proto-oncogene, NF-kB subunit): ExTRI2; PMID 32477831
- REST (RE1 silencing transcription factor): ExTRI2; PMID 36216811

Repressed targets (33):
- KCNA3 (potassium voltage-gated channel subfamily A member 3): ExTRI2 (0 up, 2 down); PMID 26931093
- BMF (Bcl2 modifying factor): ExTRI2; PMID 32477831
- CASP9 (caspase 9): ExTRI2; PMID 25982035
- POU5F1 (POU class 5 homeobox 1): ExTRI2 (1 up, 1 down); PMID 25637356, 25982035
- CASP3 (caspase 3): ExTRI2; PMID 25982035
- NANOG (Nanog homeobox): ExTRI2 (1 up, 1 down); PMID 25637356, 25982035
- TP53 (tumor protein p53): ExTRI2 (1 up, 2 down); PMID 32889036, 20588255, 20118233
- PCK1 (phosphoenolpyruvate carboxykinase 1): ExTRI2; PMID 23139131
- MYC (MYC proto-oncogene, bHLH transcription factor): ExTRI2 (2 up, 1 down); PMID 33938943
- RUNX2 (RUNX family transcription factor 2): ExTRI2; PMID 29378183, 24362066
- MYH6 (myosin heavy chain 6): ExTRI2; PMID 26952936
- FOXP3 (forkhead box P3): ExTRI2; PMID 31362003
- TH (tyrosine hydroxylase): ExTRI2 (0 up, 2 down); PMID 27562335
- CCND1 (cyclin D1): ExTRI2 (0 up, 2 down); PMID 19010785
- CDH1 (cadherin 1): ExTRI2 (1 up, 1 down); PMID 29844834, 34214254, 22022377
- DDIT3 (DNA damage inducible transcript 3): ExTRI2; PMID 35748228
- PRTN3 (proteinase 3): ExTRI2; PMID 27752292
- TP73 (tumor protein p73): ExTRI2 (1 up, 1 down); PMID 32889036
- SRY (sex determining region Y): ExTRI2; PMID 28949961
- HBG1 (hemoglobin subunit gamma 1): ExTRI2 (0 up, 3 down); PMID 26320100
- MDM4 (MDM4 regulator of p53): ExTRI2; PMID 32889036
- BAX (BCL2 associated X, apoptosis regulator): ExTRI2; PMID 32889036
- PCSK9 (proprotein convertase subtilisin/kexin type 9): ExTRI2; PMID 38144512
- MECP2 (methyl-CpG binding protein 2): ExTRI2 (0 up, 2 down); PMID 28992061
- IFNG (interferon gamma): ExTRI2; PMID 34016720
- G6PC1 (glucose-6-phosphatase catalytic subunit 1): ExTRI2; PMID 23139131
- TXNIP (thioredoxin interacting protein): ExTRI2 (0 up, 2 down); PMID 32723174, 7839242
- MPO (myeloperoxidase): ExTRI2; PMID 27752292
- GRIN1 (glutamate ionotropic receptor NMDA type subunit 1): ExTRI2; PMID 31666522
- CDKN1A (cyclin dependent kinase inhibitor 1A): ExTRI2 (0 up, 3 down); PMID 34214254
- BCL2L11 (BCL2 like 11): ExTRI2; PMID 32477831
- IL1B (interleukin 1 beta): ExTRI2; PMID 34258564
- TNFSF11 (TNF superfamily member 11): ExTRI2; PMID 18676248

Targets with no sign in the literature, given a positive sign by the database's default rules (18):
- MDC1 (mediator of DNA damage checkpoint 1): ExTRI2; PMID 30022091
- VEGFA (vascular endothelial growth factor A): ExTRI2; PMID 25414343
- IL23A (interleukin 23 subunit alpha): ExTRI2; PMID 29650963
- DNMT3A (DNA methyltransferase 3 alpha): ExTRI2; PMID 22086334
- INS (insulin): ExTRI2; PMID 34648088
- PVALB (parvalbumin): ExTRI2; PMID 32975655
- IL6 (interleukin 6): ExTRI2; PMID 31434493
- MMP3 (matrix metallopeptidase 3): ExTRI2; PMID 31434493
- ZNF382 (zinc finger protein 382): ExTRI2; PMID 34265435
- KISS1 (KiSS-1 metastasis suppressor): ExTRI2; PMID 28144621
- MYOG (myogenin): ExTRI2; PMID 22426358
- JARID2 (jumonji and AT-rich interaction domain containing 2): ExTRI2; PMID 19010785
- MAPK14 (mitogen-activated protein kinase 14): ExTRI2; PMID 18676248
- PRDM16 (PR/SET domain 16): ExTRI2; PMID 24196706
- ATM (ATM serine/threonine kinase): ExTRI2; PMID 30022091
- MDM2 (MDM2 proto-oncogene): ExTRI2; PMID 20588255
- LIG1 (DNA ligase 1): ExTRI2; PMID 28803780
- ATF7IP (activating transcription factor 7 interacting protein): ExTRI2; PMID 30286792
